Reaction: H+ + NADPH + O2 + 4-Methoxyacetophenone <-> H2O + NADP+ + 4-Methoxyphenyl acetate (SABIO-RK)
MetaNetX Reaction: MNXR131231

Pseudomonas fluorescens: 4-hydroxyacetophenone monooxygenase (EC 1.14.13.84), hapE (Q93TJ5). Source: 4-Hydroxyacetophenone monooxygenase from Pseudomonas fluorescens ACB. A novel flavoprotein catalyzing Baeyer-Villiger oxidation of aromatic compounds (PMID 11322873).
  - NADPH + O2 + 4-Methoxyacetophenone + H+ => NADP+ + 4-Methoxyphenyl acetate + H2O; cofactor FAD; pH 8, 30 °C; concentration(unknown compound) 5e-08 to 1e-07 M, concentration(4-Methoxyacetophenone) 2e-06 to 0.005 M, concentration(NADPH) 0.00025 M, Km(4-Methoxyacetophenone) 0.000541 ± 0.000119 M, kcat 1.7 ± 0.2 s^-1, kcat/Km(4-Methoxyacetophenone) 3100 M^-1 s^-1